growth factor ephrins
Organism: Homo sapiens
Source: ICELLNET, functional category of intercellular communication
Parent category: ligand

Members (9):
1. EFNA1, EFNA2, EFNA3, EFNA4, EFNA5, EFNB1, EFNB2, EFNB3, EPO